 succinate-semialdehyde dehydrogenase (NADP+) (Delta-1-pyrroline-5-carboxylate dehydrogenase, mitochondrial, PUT2, UniProt P07275)

Organism: Saccharomyces cerevisiae S288C
EC: 1.2.1.88
Copies in the complex: 4

Reactions catalysed
Succinic acid semialdehyde + NAD + Water => Succinic acid + NADH + 2 Hydrogen Ion